Reaction: 3-hydroxy-(7Z)-decenoyl-CoA (MNXM1091768) = (2E,7Z)-decadienoyl-CoA (MNXM1092794) + H2O (WATER)
Not balanced or not checked.
Compounds:
- 3-hydroxy-(7Z)-decenoyl-CoA (MNXM1091768; biggM:3hdc7coa)
- (2E,7Z)-decadienoyl-CoA (MNXM1092794; biggM:dc27coa)
- H2O (WATER; mnx:WATER), H2O, charge 0, SMILES [H]O[H]

The same reaction in each source database:
- BiGG: 3-hydroxy-(7Z)-decenoyl-CoA = H2O H2O + (2E,7Z)-decadienoyl-CoA

Names: Enoyl-CoA hydratase (10:2(2E,7Z))

Source identifiers: BiGG ECH102_2E7Z_m, BiGG ECH102_2E7Z_x
MetaNetX MNXR156049
